Pathway: glyceollin biosynthesis
Organism: Glycine max (Soybean) (Glycine hispida)

Class: Phytoalexin biosynthesis

Member: NAD(P)H-dependent 6'-deoxychalcone synthase, UniProt P26690, EC 2.3.1.170
  4-coumaroyl-CoA + 3 malonyl-CoA + NADPH + 4 H(+) = isoliquiritigenin + 3 CO2 + NADP(+) + 4 CoA + H2O [RHEA:10584]
